Reactions with no subsystem in Homo sapiens (part 6 of 12)
Subsystem of Bordbar2010_Macrophage_Metabolism (BioModels MODEL1011090001), a genome-scale metabolic model of Homo sapiens. It holds 1826 reactions.

- H2O + Keratan sulfate I, degradation product 41 -> N-Acetyl-D-glucosamine + (alpha-D-mannosyl)2-beta-D-mannosyl-N-acetylglucosamine in the lysosome. Beta-N-acetylhexosaminidase, lysosomal, no gene assigned.
- 2 H2O + (alpha-D-mannosyl)2-beta-D-mannosyl-N-acetylglucosamine -> 2 D-Mannose + Beta-1,4-mannose-N-acetylglucosamine in the lysosome. Alpha-mannosidase, lysosomal, no gene assigned.
- H2O + Beta-1,4-mannose-N-acetylglucosamine -> N-Acetyl-D-glucosamine + D-Mannose in the lysosome. Beta-mannosidase, lysosomal, no gene assigned.
- H2O + Heparan sulfate, free chain <-> H+ + Heparan sulfate, degradation product 1 + Sulfate in the lysosome. N-acetylglucosamine-6-sulfatase, lysosomal, no gene assigned.
- H2O + Heparan sulfate, degradation product 1 -> H+ + Heparan sulfate, degradation product 2 + Sulfate in the lysosome. Heparan-N-sulfatase, lysosomal, no gene assigned.
- H2O + Keratan sulfate II (core 2-linked), degradation product 1 <-> H+ + Keratan sulfate II (core 2-linked), degradation product 2 + Sulfate in the lysosome. Galactose-6-sulfate sulfatase, lysosomal, no gene assigned.
- 2 H2O + Keratan sulfate II (core 2-linked), degradation product 2 -> 2 D-Galactose + Keratan sulfate II (core 2-linked), degradation product 3 in the lysosome. Beta-galactosidase, lysosomal, no gene assigned.
- H2O + Keratan sulfate II (core 2-linked), degradation product 3 <-> H+ + Keratan sulfate II (core 2-linked), degradation product 4 + Sulfate in the lysosome. N-acetylglucosamine-6-sulfatase, lysosomal, no gene assigned.
- H2O + Keratan sulfate II (core 2-linked), degradation product 4 -> N-Acetyl-D-glucosamine + Keratan sulfate II (core 2-linked), degradation product 5 in the lysosome. Beta-N-acetylhexosaminidase, lysosomal, no gene assigned.
- H2O + Keratan sulfate II (core 2-linked), degradation product 5 -> D-Galactose + Keratan sulfate II (core 2-linked), degradation product 6 in the lysosome. Beta-galactosidase, lysosomal, no gene assigned.
- H2O + Keratan sulfate II (core 2-linked), degradation product 6 <-> H+ + Keratan sulfate II (core 2-linked), degradation product 7 + Sulfate in the lysosome. N-acetylglucosamine-6-sulfatase, lysosomal, no gene assigned.
- H2O + Keratan sulfate II (core 2-linked), degradation product 7 -> N-Acetyl-D-glucosamine + Keratan sulfate II (core 2-linked), degradation product 8 in the lysosome. Beta-N-acetylhexosaminidase, lysosomal, no gene assigned.
- H2O + Keratan sulfate II (core 2-linked), degradation product 8 -> D-Galactose + Keratan sulfate II (core 2-linked), degradation product 9 in the lysosome. Beta-galactosidase, lysosomal, no gene assigned.
- H2O + Keratan sulfate II (core 2-linked), degradation product 9 -> N-Acetyl-D-glucosamine + F1alpha in the lysosome. Beta-N-acetylhexosaminidase, lysosomal, no gene assigned.
- F1alpha + H2O -> Core6 g + D-Galactose in the lysosome. Beta-galactosidase, lysosomal, no gene assigned.
- Core6 g + H2O -> Tn antigen g + N-Acetyl-D-glucosamine in the lysosome. N-acetylglucosaminidase, lysosomal, no gene assigned.
- Tn antigen g + H+ + UDP C9H11N2O12P2 -> Ser/Thr + UDP-N-acetyl-D-galactosamine in the lysosome. N-acetylgalactosaminidase, alpha-, no gene assigned.
- H2O + Keratan sulfate II (core 4-linked), degradation product 1 <-> H+ + Keratan sulfate II (core 4-linked), degradation product 2 + Sulfate in the lysosome. Galactose-6-sulfate sulfatase, lysosomal, no gene assigned.
- 2 H2O + Keratan sulfate II (core 4-linked), degradation product 2 -> 2 D-Galactose + Keratan sulfate II (core 4-linked), degradation product 3 in the lysosome. Beta-galactosidase, lysosomal, no gene assigned.
- H2O + Keratan sulfate II (core 4-linked), degradation product 3 <-> H+ + Keratan sulfate II (core 4-linked), degradation product 4 + Sulfate in the lysosome. N-acetylglucosamine-6-sulfatase, lysosomal, no gene assigned.
- 2 H2O + Keratan sulfate II (core 4-linked), degradation product 4 -> 2 N-Acetyl-D-glucosamine + Keratan sulfate II (core 2-linked), degradation product 5 in the lysosome. Beta-N-acetylhexosaminidase, lysosomal, no gene assigned.
- H2O + Heparan sulfate, degradation product 5 <-> H+ + Heparan sulfate, degradation product 6 + Sulfate in the lysosome. N-acetylglucosamine-6-sulfatase, lysosomal, no gene assigned.
- H2O + Heparan sulfate, degradation product 6 -> H+ + Heparan sulfate, degradation product 7 + Sulfate in the lysosome. Heparan-N-sulfatase, lysosomal, no gene assigned.
- Chondroitin sulfate C (GalNAc6S-GlcA), free chain + H2O <-> Chondroitin sulfate C (GalNAc6S-GlcA), degradation product 1 + H+ + Sulfate in the lysosome. N-acetylgalactosamine-6-sulfatase, lysosomal, no gene assigned.
- Chondroitin sulfate C (GalNAc6S-GlcA), degradation product 1 + H2O -> N-Acetyl-D-galactosamine + Chondroitin sulfate C (GalNAc6S-GlcA), degradation product 2 in the lysosome. Beta-N-acetylhexosaminidase, lysosomal, no gene assigned.
- Chondroitin sulfate C (GalNAc6S-GlcA), degradation product 2 + H2O -> Chondroitin sulfate C (GalNAc6S-GlcA), degradation product 3 + D-Glucuronate in the lysosome. Beta-glucuronidase, lysosomal, no gene assigned.
- Chondroitin sulfate C (GalNAc6S-GlcA), degradation product 3 + H2O <-> Chondroitin sulfate C (GalNAc6S-GlcA), degradation product 4 + H+ + Sulfate in the lysosome. N-acetylgalactosamine-6-sulfatase, lysosomal, no gene assigned.
- Chondroitin sulfate C (GalNAc6S-GlcA), degradation product 4 + H2O -> N-Acetyl-D-galactosamine + Chondroitin sulfate C (GalNAc6S-GlcA), degradation product 5 in the lysosome. Beta-N-acetylhexosaminidase, lysosomal, no gene assigned.
- Chondroitin sulfate D (GlcNAc6S-GlcA2S), free chain + H2O <-> Chondroitin sulfate D (GlcNAc6S-GlcA2S), degradation product 1 + H+ + Sulfate in the lysosome. N-acetylgalactosamine-6-sulfatase, lysosomal, no gene assigned.
- Chondroitin sulfate D (GlcNAc6S-GlcA2S), degradation product 1 + H2O -> N-Acetyl-D-galactosamine + Chondroitin sulfate D (GlcNAc6S-GlcA2S), degradation product 2 in the lysosome. Beta-N-acetylhexosaminidase, lysosomal, no gene assigned.
- Chondroitin sulfate D (GlcNAc6S-GlcA2S), degradation product 4 + H2O <-> Chondroitin sulfate D (GlcNAc6S-GlcA2S), degradation product 5 + H+ + Sulfate in the lysosome. N-acetylgalactosamine-6-sulfatase, lysosomal, no gene assigned.
- Chondroitin sulfate D (GlcNAc6S-GlcA2S), degradation product 5 + H2O -> N-Acetyl-D-galactosamine + Chondroitin sulfate D (GlcNAc6S-GlcA2S), degradation product 6 in the lysosome. Beta-N-acetylhexosaminidase, lysosomal, no gene assigned.
- asn-L + H2O -> asp-L + Ammonium in the mitochondrion. L-asparaginase (mitochondrial) (EC 3.5.1.1, 3.5.1.38, 3.5.5.4), no gene assigned.
- ATP C10H12N5O13P3 + 2 H2O -> AMP C10H12N5O7P + 2 H+ + 2 Phosphate in the extracellular. ATP diphosphohydrolase (EC 3.6.1.5), no gene assigned.
- ADP C10H12N5O10P2 + H2O -> AMP C10H12N5O7P + H+ + Phosphate in the extracellular. ATP diphosphohydrolase (EC 3.1.3, 3.1.3.2, 3.6.1.15), no gene assigned.
- 2 H2O + (alpha-D-mannosyl)2-beta-D-mannosyl-N-acetylglucosamine -> 2 D-Mannose + Beta-1,4-mannose-N-acetylglucosamine in the cytoplasm. Alpha-mannosidase, no gene assigned.
- ATP C10H12N5O13P3 + D-Mannose -> ADP C10H12N5O10P2 + H+ + D-Mannose 6-phosphate in the cytoplasm. Hexokinase (D-mannose:ATP) (EC 2.7.1.1, 2.7.1.7), no gene assigned.
- GA2 (homo sapiens) + UDPgalactose -> GA1 (homo sapiens) + H+ + UDP C9H11N2O12P2 in the Golgi. Beta-1,3-galactosyltransferase 4, no gene assigned.
- CMP-N-acetylneuraminate + GA1 (homo sapiens) -> CMP C9H12N3O8P + GM1b (homo sapiens) + H+ in the Golgi. CMP-N-acetylneuraminate-beta-galactosamide-alpha-2,3-sialyltransferase, Golgi apparatus, no gene assigned.
- CMP-N-acetylneuraminate + GM1b (homo sapiens) -> CMP C9H12N3O8P + GD1a (homo sapiens) + H+ in the Golgi. Alpha-N-acetylgalactosaminide alpha-2,6-sialyltransferase 3, no gene assigned.
- CMP-N-acetylneuraminate + GD1a (homo sapiens) -> CMP C9H12N3O8P + GT1aalpha (homo sapiens) + H+ in the Golgi. Alpha-N-acetylgalactosaminide alpha-2,6-sialyltransferase 2, no gene assigned.
- CMP-N-acetylneuraminate + GT1aalpha (homo sapiens) -> CMP C9H12N3O8P + GQ1balpha (homo sapiens) + H+ in the Golgi. Alpha-N-acetylgalactosaminide alpha-2,6-sialyltransferase 2, no gene assigned.
- CMP-N-acetylneuraminate + GM1b (homo sapiens) -> CMP C9H12N3O8P + GD1c (homo sapiens) + H+ in the Golgi. Beta-galactoside alpha-2,3-sialyltransferase, no gene assigned.
- Ganglioside GM2 (homo sapiens) + UDPgalactose -> Ganglioside GM1 (homo sapiens) + H+ + UDP C9H11N2O12P2 in the Golgi. Beta-1,3-galactosyltransferase 4, no gene assigned.
- CMP-N-acetylneuraminate + Ganglioside GM1 (homo sapiens) -> CMP C9H12N3O8P + GD1a (homo sapiens) + H+ in the Golgi. CMP-N-acetylneuraminate-beta-galactosamide-alpha-2,3-sialyltransferase, Golgi apparatus, no gene assigned.
- CMP-N-acetylneuraminate + GD1a (homo sapiens) -> CMP C9H12N3O8P + GT1aalpha (homo sapiens) + H+ in the Golgi. Sialytransferase 7 ((alpha-N-acetylneuraminyl 2,3-betagalactosyl-1,3)-N-acetyl galactosaminide alpha-2,6-sialytransferase) F, no gene assigned.
- CMP-N-acetylneuraminate + GD1a (homo sapiens) -> CMP C9H12N3O8P + GT1a (homo sapiens) + H+ in the Golgi. Beta-galactoside alpha-2,3-sialyltransferase, no gene assigned.
- GD2 (homo sapiens) + UDPgalactose -> GD1b (homo sapiens) + H+ + UDP C9H11N2O12P2 in the Golgi. Beta-1,3-galactosyltransferase 4, no gene assigned.
- CMP-N-acetylneuraminate + GD1b (homo sapiens) -> CMP C9H12N3O8P + GT1b (homo sapiens) + H+ in the Golgi. CMP-N-acetylneuraminate-beta-galactosamide-alpha-2,3-sialyltransferase, Golgi apparatus, no gene assigned.
- CMP-N-acetylneuraminate + GT1b (homo sapiens) -> CMP C9H12N3O8P + GQ1balpha (homo sapiens) + H+ in the Golgi. Sialytransferase 7 ((alpha-N-acetylneuraminyl 2,3-betagalactosyl-1,3)-N-acetyl galactosaminide alpha-2,6-sialytransferase) F, no gene assigned.
- CMP-N-acetylneuraminate + GT1b (homo sapiens) -> CMP C9H12N3O8P + GQ1b (homo sapiens) + H+ in the Golgi. Beta-galactoside alpha-2,3-sialyltransferase, no gene assigned.
- GT2 (homo sapiens) + UDPgalactose -> GT1c (homo sapiens) + H+ + UDP C9H11N2O12P2 in the Golgi. Beta-1,3-galactosyltransferase 4, no gene assigned.
- CMP-N-acetylneuraminate + GT1c (homo sapiens) -> CMP C9H12N3O8P + GQ1c (homo sapiens) + H+ in the Golgi. Alpha-N-acetylgalactosaminide alpha-2,6-sialyltransferase 2, no gene assigned.
- CMP-N-acetylneuraminate + GQ1c (homo sapiens) -> CMP C9H12N3O8P + GP1c (homo sapiens) + H+ in the Golgi. Alpha-N-acetylgalactosaminide alpha-2,6-sialyltransferase 2, no gene assigned.
- CMP-N-acetylneuraminate + GQ1c (homo sapiens) -> CMP C9H12N3O8P + GP1c alpha (homo sapiens) + H+ in the Golgi. Beta-galactoside alpha-2,3-sialyltransferase, no gene assigned.
- Lactoneotetraosylceramide + UDP-N-acetyl-D-glucosamine -> NLc5Cer + H+ + UDP C9H11N2O12P2 in the Golgi. UDP-GlcNAc:betaGal beta-1,3-N-acetylglucosaminyltransferase 1, no gene assigned.
- I-antigen + UDP-N-acetyl-D-glucosamine -> NLc7Cer + H+ + UDP C9H11N2O12P2 in the Golgi. UDP-GlcNAc:betaGal beta-1,3-N-acetylglucosaminyltransferase 1, no gene assigned.
- Galactosyl glucosyl ceramide + UDP-N-acetyl-D-glucosamine -> (Gal)1 (Glc)1 (GlcNAc)1 (Cer)1 + H+ + UDP C9H11N2O12P2 in the Golgi. UDP-GlcNAc:betaGal beta-1,3-N-acetylglucosaminyltransferase 5, no gene assigned.
- Beta-Aminopropion aldehyde + H2O + NAD+ -> ala-B + 2 H+ + NADH in the mitochondrion. Beta-Aminopropion aldehyde:NAD+ oxidoreductase (m), no gene assigned.
- Betaine aldehyde + H2O + NAD+ -> Glycine betaine + 2 H+ + NADH in the cytoplasm. Betaine-aldehyde dehydrogenase (EC 1.2.1.8), no gene assigned.
- Biocyt c + H2O -> Biotin + lys-L in the cytoplasm. Biotinidase (biotin) (EC 3.5.1.12), no gene assigned.
- Biocyt c + H2O -> Biotin + lys-L in the nucleus. Biotinidase (biotin), nuclear (EC 3.5.1.12), no gene assigned.
- Biocyt c + H2O -> Biotin + lys-L in the extracellular. Biotinidase (biotin), extracellular (EC 3.5.1.12), no gene assigned.
- Biocyt c + H2O -> Biotin + lys-L in the mitochondrion. Biotinidase (biotin), mitochondrial (EC 3.5.1.12), no gene assigned.
- apoC-Lys + Biotinyl 5 AMP C20H27N7O9PS -> AMP C10H12N5O7P + apoC-Lys_btn + H+ in the cytoplasm. Holocarboxylase synthestase (biotin protein ligase), no gene assigned.
- apoC-Lys + Biotinyl 5 AMP C20H27N7O9PS -> AMP C10H12N5O7P + apoC-Lys_btn + H+ in the mitochondrion. Holocarboxylase synthestase (biotin protein ligase), mitochondrial, no gene assigned.
- CoA + L-Palmitoylcarnitine -> L-Carnitine + Palmitoyl-CoA (n-C16:0CoA) in the mitochondrion. C160 transport into the mitochondria (EC 2.3.1.21), no gene assigned.
- CoA + Hexadecenoyl carnitine -> L-Carnitine + Hexadecenoyl-CoA (n-C16:1CoA) in the mitochondrion. C161 transport into the mitochondria, no gene assigned.
- 4 CoA + 3 FAD + 4 H2O + Hexadecenoyl-CoA (n-C16:1CoA) + 4 NAD+ -> 4 Acetyl-CoA + 3 FADH2 + 4 H+ + 4 NADH + Octanoyl-CoA (n-C8:0CoA) in the mitochondrion. Beta oxidation  fatty acid, no gene assigned.
- CoA + Trans-Hexadec-2-enoyl carnitine -> L-Carnitine + Trans-Hexadec-2-enoyl-CoA in the mitochondrion. C161 transport into the mitochondria, no gene assigned.
- 4 CoA + 3 FAD + 4 H2O + Trans-Hexadec-2-enoyl-CoA + 4 NAD+ -> 4 Acetyl-CoA + 3 FADH2 + 4 H+ + 4 NADH + Octanoyl-CoA (n-C8:0CoA) in the mitochondrion. Beta oxidation  fatty acid, no gene assigned.
- CoA + Stearoylcarnitine -> L-Carnitine + Stearoyl-CoA (n-C18:0CoA) in the mitochondrion. Carnitine O-stearoyl transferase, no gene assigned.
- CoA + Octadecenoyl carnitine -> L-Carnitine + Octadecenoyl-CoA (n-C18:1CoA) in the mitochondrion. Carnitine octadecenoyl transferase, no gene assigned.
- 5 CoA + 4 FAD + 5 H2O + 5 NAD+ + Octadecenoyl-CoA (n-C18:1CoA) -> 5 Acetyl-CoA + 4 FADH2 + 5 H+ + 5 NADH + Octanoyl-CoA (n-C8:0CoA) in the mitochondrion. Beta oxidation  fatty acid, no gene assigned.
- C20:4 carnitine + CoA -> C20:4-CoA + L-Carnitine in the mitochondrion. Arachidonic acid transport into the mitochondria, no gene assigned.
- Cervonyl carnitine + CoA -> Cervonyl coenzyme A + L-Carnitine in the mitochondrion. C226 transport into the mitochondria, no gene assigned.
- Cervonyl coenzyme A + 10 CoA + 4 FAD + 10 H2O + 10 NAD+ -> 11 Acetyl-CoA + 4 FADH2 + 10 H+ + 10 NADH in the mitochondrion. Beta oxidation of long chain fatty acid, no gene assigned.
- Cervonyl coenzyme A + CoA + H2O + NAD+ -> Acetyl-CoA + H+ + NADH + Timnodonyl coenzyme A in the mitochondrion. Beta oxidation of long chain fatty acid, no gene assigned.
- CoA + H2O + NAD+ + Timnodonyl coenzyme A -> Acetyl-CoA + H+ + NADH + Stearidonyl coenzyme A in the mitochondrion. Beta oxidation of fatty acid, no gene assigned.
- 5 CoA + FAD + 5 H2O + 5 NAD+ + Stearidonyl coenzyme A -> 5 Acetyl-CoA + FADH2 + 5 H+ + 5 NADH + Octanoyl-CoA (n-C8:0CoA) in the mitochondrion. Beta oxidation of fatty acid, no gene assigned.
- Cis-2-Methyl-5-isopropylhexa-2,5-dienoyl-CoA + H2O <-> 3-Hydroxy-2,6-dimethyl-5-methylene-heptanoyl-CoA in the mitochondrion. Cis-2-Methyl-5-isopropylhexa-2,5-dienoyl-CoA hydro-lyase (m) (EC 4.2.1.17), no gene assigned.
- H2O + Trans-2-Methyl-5-isopropylhexa-2,5-dienoyl-CoA <-> 3-Hydroxy-2,6-dimethyl-5-methylene-heptanoyl-CoA in the mitochondrion. Trans-2-Methyl-5-isopropylhexa-2,5-dienoyl-CoA hydro-lyase (m) (EC 4.2.1.17), no gene assigned.
- Cis-2-Methyl-5-isopropylhexa-2,5-dienoyl-CoA + H2O <-> 3-Hydroxy-2,6-dimethyl-5-methylene-heptanoyl-CoA in the peroxisome. Cis-2-Methyl-5-isopropylhexa-2,5-dienoyl-CoA hydro-lyase (x) (EC 4.2.1.17), no gene assigned.
- H2O + Trans-2-Methyl-5-isopropylhexa-2,5-dienoyl-CoA <-> 3-Hydroxy-2,6-dimethyl-5-methylene-heptanoyl-CoA in the peroxisome. Trans-2-Methyl-5-isopropylhexa-2,5-dienoyl-CoA hydro-lyase (x) (EC 4.2.1.17), no gene assigned.
- Ethanol + Hydrogen peroxide -> Acetaldehyde + 2 H2O in the peroxisome. Catalase A, peroxisomal (ethanol) (EC 1.11.1.6), no gene assigned.
- 2 Hydrogen peroxide -> 2 H2O + O2 in the mitochondrion. Catalase (EC 1.11.1.21, 1.11.1.6), no gene assigned.
- 2 Hydrogen peroxide -> 2 H2O + O2 in the peroxisome. Catalase A  peroxisomal (EC 1.11.1.21, 1.11.1.6), no gene assigned.
- 2 Aquacob(III)alamin + H+ + NADH -> 2 Cob II alamin C62H88CoN13O14P + 2 H2O + NAD+ in the cytoplasm. NADH:cob(III)alamine oxidoreductase (EC 1.16.1.3), no gene assigned.
- ATP C10H12N5O13P3 + Cob(I)alamin + H+ <-> Adenosylcobalamin + Inorganic triphosphate in the mitochondrion. Cob(I)alamin adenosyltransferase, mitochondrial (EC 2.5.1.17), no gene assigned.
- H2O + Inorganic triphosphate -> H+ + Phosphate + Diphosphate in the mitochondrion. Inorganic triphosphatase, mitochondrial (EC 3.6.1.25), no gene assigned.
- H+ + NADPH + (13E)-11alpha-Hydroxy-9,15-dioxoprost-13-enoate -> NADP+ + Prostaglandin E1 in the cytoplasm. Carbonyl reductase [NADPH] 1 (EC 1.1.1.197), no gene assigned.
- H+ + NADPH + Prostaglandin E2 -> NADP+ + Prostaglandin F2alpha in the cytoplasm. Carbonyl reductase [NADPH] 1 (EC 1.1.1.189), no gene assigned.
- Chtn c + 2 H2O -> 3 N-Acetyl-D-glucosamine in the cytoplasm. CHTNASE, no gene assigned.
- N-Acetyl-D-glucosamine + ATP C10H12N5O13P3 -> N-Acetyl-D-glucosamine 6-phosphate + ADP C10H12N5O10P2 + H+ in the cytoplasm. N-acetylglucosamine kinase (EC 2.7.1.59), no gene assigned.
- Chtn c + 2 H2O -> 3 N-Acetyl-D-glucosamine in the extracellular. Chitinase, extracellular, no gene assigned.
- Citrate -> Acetate + Oxaloacetate in the cytoplasm. Citrate lyase (EC 4.1.3.6), no gene assigned.
- ATP C10H12N5O13P3 + Creatine cytosol <-> ADP C10H12N5O10P2 + Phosphocreatine in the mitochondrion. ATP Creatine kinase (EC 2.7.3.2), no gene assigned.
- Clupanodonyl carnitine + CoA -> Clupanodonyl CoA + L-Carnitine in the mitochondrion. Carnitine transferase, no gene assigned.
- Cocaine + H2O -> Benzoate + Ecgonine methyl ester + H+ in the endoplasmic_reticulum. Carboxylesterase (cocaine) (er) (EC 3.1.1.84), no gene assigned.
- Ecgonine methyl ester + H2O -> Ecgon r + H+ + Methanol in the endoplasmic_reticulum. Ecgonine methyl esterase (ER) (EC 3.1.1.-), no gene assigned.
- Acetyl-CoA + L-Carnitine <-> O Acetylcarnitine C9H17NO4 + CoA in the endoplasmic_reticulum. Carnitine O-acetyltransferase, endolasmic reticulum (EC 2.3.1.7), no gene assigned.
- Hydrogen cyanide + Thiosulfate -> H+ + Sulfite + Thiocyanate in the mitochondrion. Cyanide sulfurtransferase, mitochondrial (EC 2.8.1.1), no gene assigned.
- ATP C10H12N5O13P3 + Cytidine -> ADP C10H12N5O10P2 + CMP C9H12N3O8P + H+ in the mitochondrion. Cytidine kinase (ATP), mitochondrial (EC 2.7.1.213, 2.7.1.48), no gene assigned.
- ATP C10H12N5O13P3 + CMP C9H12N3O8P <-> ADP C10H12N5O10P2 + CDP C9H12N3O11P2 in the mitochondrion. Cytidylate kinase (CMP),mitochondrial (EC 2.7.4.14, 2.7.4.25), no gene assigned.
- ATP C10H12N5O13P3 + CDP C9H12N3O11P2 <-> ADP C10H12N5O10P2 + CTP C9H12N3O14P3 in the mitochondrion. ATP:CDP phosphotransferase, mitochondria (EC 2.7.4.6), no gene assigned.
- CTP C9H12N3O14P3 + H+ + Phosphatidic acid (homo sapiens) -> CDP diacylglycerol (homo sapiens) + Diphosphate in the mitochondrion. Phosphatidate cytidylyltransferase, no gene assigned.
- Cytidine + H+ + H2O -> Ammonium + Uridine in the nucleus. Cytidine deaminase, nuclear (EC 3.5.4.5), no gene assigned.
- ATP C10H12N5O13P3 + CMP C9H12N3O8P <-> ADP C10H12N5O10P2 + CDP C9H12N3O11P2 in the nucleus. Cytidylate kinase (CMP),nuclear (EC 2.7.4.14, 2.7.4.25), no gene assigned.
- CMP C9H12N3O8P + DGTP C10H12N5O13P3 <-> CDP C9H12N3O11P2 + DGDP C10H12N5O10P2 in the nucleus. Cytidylate kinase (CMP,dGTP),nuclear, no gene assigned.
- CTP C9H12N3O14P3 + DCMP C9H12N3O7P <-> CDP C9H12N3O11P2 + DCDP C9H12N3O10P2 in the nucleus. Cytidylate kinase (dCMP,CTP),nuclear, no gene assigned.
- CMP C9H12N3O8P + GTP C10H12N5O14P3 <-> CDP C9H12N3O11P2 + GDP C10H12N5O11P2 in the nucleus. Cytidylate kinase (CMP),nuclear, no gene assigned.
- CMP C9H12N3O8P + CTP C9H12N3O14P3 <-> 2 CDP C9H12N3O11P2 in the nucleus. Cytidylate kinase (CMP,CTP),nuclear, no gene assigned.
- CMP C9H12N3O8P + UTP C9H11N2O15P3 <-> CDP C9H12N3O11P2 + UDP C9H11N2O12P2 in the nucleus. Cytidylate kinase (CMP,UTP),nuclear, no gene assigned.
- CMP C9H12N3O8P + DATP C10H12N5O12P3 <-> CDP C9H12N3O11P2 + DADP C10H12N5O9P2 in the nucleus. Cytidylate kinase (CMP,dATP),nuclear, no gene assigned.
- CMP C9H12N3O8P + DCTP C9H12N3O13P3 <-> CDP C9H12N3O11P2 + DCDP C9H12N3O10P2 in the nucleus. Cytidylate kinase (CMP,dCTP),nuclear, no gene assigned.
- ATP C10H12N5O13P3 + CDP C9H12N3O11P2 <-> ADP C10H12N5O10P2 + CTP C9H12N3O14P3 in the nucleus. Nucleoside-diphosphate kinase (ATP:CDP),nuclear (EC 2.7.4.6), no gene assigned.
- N-Acetylneuraminate + CTP C9H12N3O14P3 -> CMP-N-acetylneuraminate + Diphosphate in the nucleus. CMP sialic acid synthase, nuclear (EC 2.7.7.43), no gene assigned.
- CTP C9H12N3O14P3 + UMP C9H11N2O9P <-> CDP C9H12N3O11P2 + UDP C9H11N2O12P2 in the nucleus. UMP kinase (CTP),nuclear, no gene assigned.
- DCMP C9H12N3O7P + UTP C9H11N2O15P3 <-> DCDP C9H12N3O10P2 + UDP C9H11N2O12P2 in the nucleus. Cytidylate kinase (dCMP,CTP),nuclear, no gene assigned.
- DCMP C9H12N3O7P + DGTP C10H12N5O13P3 <-> DCDP C9H12N3O10P2 + DGDP C10H12N5O10P2 in the nucleus. Cytidylate kinase (dCMP,dGTP),nuclear, no gene assigned.
- DCMP C9H12N3O7P + DCTP C9H12N3O13P3 <-> 2 DCDP C9H12N3O10P2 in the nucleus. Cytidylate kinase (dCMP,dCTP),nuclear, no gene assigned.
- DATP C10H12N5O12P3 + DCMP C9H12N3O7P <-> DADP C10H12N5O9P2 + DCDP C9H12N3O10P2 in the nucleus. Cytidylate kinase (dCMP,dATP),nuclear, no gene assigned.
- ATP C10H12N5O13P3 + DADP C10H12N5O9P2 <-> ADP C10H12N5O10P2 + DATP C10H12N5O12P3 in the nucleus. Nucleoside-diphosphate kinase (ATP:dADP), nuclear (EC 2.7.4.6), no gene assigned.
- DATP C10H12N5O12P3 + UMP C9H11N2O9P <-> DADP C10H12N5O9P2 + UDP C9H11N2O12P2 in the nucleus. UMP kinase (dATP),nuclear, no gene assigned.
- Deoxycytidine + UTP C9H11N2O15P3 <-> DCMP C9H12N3O7P + H+ + UDP C9H11N2O12P2 in the nucleus. Deoxycytidine kinase, nuclear (UTP) (EC 2.7.1.74), no gene assigned.
- ATP C10H12N5O13P3 + DCMP C9H12N3O7P <-> ADP C10H12N5O10P2 + DCDP C9H12N3O10P2 in the nucleus. Cytidylate kinase (dCMP),nuclear (EC 2.7.4.13, 2.7.4.14, 2.7.4.25), no gene assigned.
- DCMP C9H12N3O7P + GTP C10H12N5O14P3 <-> DCDP C9H12N3O10P2 + GDP C10H12N5O11P2 in the nucleus. Cytidylate kinase (dCMP,GTP),nuclear, no gene assigned.
- ATP C10H12N5O13P3 + DCDP C9H12N3O10P2 <-> ADP C10H12N5O10P2 + DCTP C9H12N3O13P3 in the nucleus. Nucleoside-diphosphate kinase (ATP:dCDP), nuclear (EC 2.7.4.6), no gene assigned.
- DCTP C9H12N3O13P3 + UMP C9H11N2O9P <-> DCDP C9H12N3O10P2 + UDP C9H11N2O12P2 in the nucleus. UMP kinase (dCTP),nuclear, no gene assigned.
- ATP C10H12N5O13P3 + UDP C9H11N2O12P2 <-> ADP C10H12N5O10P2 + UTP C9H11N2O15P3 in the nucleus. Nucleoside-diphosphate kinase (ATP:UDP), nuclear (EC 2.7.4.6), no gene assigned.
- UMP C9H11N2O9P + UTP C9H11N2O15P3 <-> 2 UDP C9H11N2O12P2 in the nucleus. UMP kinase (UTP),nuclear, no gene assigned.
- GTP C10H12N5O14P3 + UMP C9H11N2O9P <-> GDP C10H12N5O11P2 + UDP C9H11N2O12P2 in the nucleus. UMP kinase (GTP),nuclear, no gene assigned.
- DGTP C10H12N5O13P3 + UMP C9H11N2O9P <-> DGDP C10H12N5O10P2 + UDP C9H11N2O12P2 in the nucleus. UMP kinase (dGTP),nuclear, no gene assigned.
- ATP C10H12N5O13P3 + DGDP C10H12N5O10P2 <-> ADP C10H12N5O10P2 + DGTP C10H12N5O13P3 in the nucleus. Nucleoside-diphosphate kinase (ATP:dGDP), nuclear (EC 2.7.4.6), no gene assigned.
- ATP C10H12N5O13P3 + UMP C9H11N2O9P <-> ADP C10H12N5O10P2 + UDP C9H11N2O12P2 in the nucleus. UMP kinase  nuclear (EC 2.7.4.14, 2.7.4.22, 2.7.4.4), no gene assigned.
- ATP C10H12N5O13P3 + Deoxycytidine <-> ADP C10H12N5O10P2 + DCMP C9H12N3O7P + H+ in the nucleus. Deoxycytidine kinase, nuclear (ATP) (EC 2.7.1.145, 2.7.1.213, 2.7.1.74), no gene assigned.
- Ferrocytochrome C -> e- + Ferricytochrome c in the mitochondrion. CytOxe-, no gene assigned.
- e- + O2 -> Superoxide anion in the mitochondrion. SOProd, no gene assigned.
- 2 H+ + 2 Superoxide anion -> Hydrogen peroxide + O2 in the mitochondrion. Superoxide dismutase (EC 1.15.1.1), no gene assigned.
- dad-2 + H+ + H2O -> Deoxyinosine + Ammonium in the extracellular. Deoxyadenosine deaminase, extracellular (EC 3.5.4.4), no gene assigned.
- ATP C10H12N5O13P3 + Diacylglycerol (homo sapiens) <-> ADP C10H12N5O10P2 + H+ + Phosphatidic acid (homo sapiens) in the nucleus. Diacylglycerol phosphate kinase (homo sapiens), no gene assigned.
- ala-D + H2O + O2 -> Hydrogen peroxide + Ammonium + Pyruvate in the peroxisome. D-Alanine Oxidase (x) (EC 1.4.3.19, 1.4.3.3), no gene assigned.
- asp-D + H2O + O2 -> Hydrogen peroxide + Ammonium + Oxaloacetate in the peroxisome. D-aspartate oxidase, peroxisomal (EC 1.4.3.1, 1.4.3.15), no gene assigned.
- CoA + Docosa-4,7,10,13,16-pentaenoyl carnitine -> L-Carnitine + Docosa-4,7,10,13,16-pentaenoyl coenzyme A in the mitochondrion. Carnitine transferase, no gene assigned.
- 2 CoA + Docosa-4,7,10,13,16-pentaenoyl coenzyme A + 2 H2O + 2 NAD+ -> 2 Acetyl-CoA + 2 H+ + Gamma-linolenoyl-CoA + 2 NADH in the mitochondrion. Beta oxidation of fatty acid, no gene assigned.
- 5 CoA + 5 H2O + Gamma-linolenoyl-CoA + 5 NAD+ + 2 O2 -> 5 Acetyl-CoA + 5 H+ + 2 Hydrogen peroxide + 5 NADH + Octanoyl-CoA (n-C8:0CoA) in the mitochondrion. Beta oxidation of fatty acid, no gene assigned.
- CoA + Docosa-4,7,10,13,16-pentaenoyl coenzyme A + H2O + NAD+ + O2 -> Acetyl-CoA + H+ + Hydrogen peroxide + NADH + Timnodonyl coenzyme A in the mitochondrion. Beta oxidation of long chain fatty acid, no gene assigned.
- ATP C10H12N5O13P3 + Deoxyguanosine -> ADP C10H12N5O10P2 + DGMP C10H12N5O7P + H+ in the mitochondrion. Deoxyguanosine kinase (EC 2.7.1.113, 2.7.1.145, 2.7.1.74), no gene assigned.
- DATP C10H12N5O12P3 + DGMP C10H12N5O7P <-> DADP C10H12N5O9P2 + DGDP C10H12N5O10P2 in the mitochondrion. Deoxyguanylate kinase (dGMP:dATP) (mitochondrial), no gene assigned.
- ATP C10H12N5O13P3 + DADP C10H12N5O9P2 <-> ADP C10H12N5O10P2 + DATP C10H12N5O12P3 in the mitochondrion. Nucleoside-diphosphate kinase, mitochondria (EC 2.7.4.6), no gene assigned.
- ATP C10H12N5O13P3 + DGDP C10H12N5O10P2 <-> ADP C10H12N5O10P2 + DGTP C10H12N5O13P3 in the mitochondrion. Nucleoside-diphosphate kinase (ATP:dGDP), mitochondrial (EC 2.7.4.6), no gene assigned.
- Rtotalcoa c + Dihydroxyacetone phosphate -> Acyl-dihydroxyacetone phosphate + CoA in the peroxisome. Dihydroxyacetone phosphate acyltransferase, no gene assigned.
- Acyl-dihydroxyacetone phosphate + Hydroxy alkyl chain -> Rtotal c + 1-alkyldihydroxyacetone phosphate + H+ in the peroxisome. Alkylglycerone phosphate synthase, no gene assigned.
- 5,6-dihydrouracil + H2O -> N-Carbamoyl-beta-alanine + H+ in the cytoplasm. Dihydropyrimidinase (5,6-dihydrouracil) (EC 3.5.2.2), no gene assigned.
- CoA + Dihomo-gamma-linolenyl carnitine -> L-Carnitine + Dihomo-gamma-linolenyl coenzyme A in the mitochondrion. Carnitine transferase, no gene assigned.
- CoA + Dihomo-gamma-linolenyl coenzyme A + FAD + H2O + NAD+ -> Acetyl-CoA + FADH2 + H+ + Gamma-linolenoyl-CoA + NADH in the mitochondrion. Beta oxidation of fatty acid, no gene assigned.
- Dimethylallyl diphosphate + Isopentenyl diphosphate -> Geranyl diphosphate + Diphosphate in the cytoplasm. Dimethylallyltranstransferase (EC 2.5.1.1), no gene assigned.
- Geranyl diphosphate + Isopentenyl diphosphate -> Farnesyl diphosphate + Diphosphate in the cytoplasm. Geranyltranstransferase (EC 2.5.1.10), no gene assigned.
- Farnesyl diphosphate + Isopentenyl diphosphate -> Geranylgeranyl diphosphate C20H33O7P2 + Diphosphate in the cytoplasm. Farnesyltranstransferase (EC 2.5.1.29), no gene assigned.
- Farnesyl diphosphate + Isopentenyl diphosphate -> Diphosphate + ttc-ggdp in the cytoplasm. Trans,trans,cis-geranylgeranyl diphosphate synthase (EC 2.5.1.-), no gene assigned.
- 17.6 Isopentenyl diphosphate + ttc-ggdp -> 0.1 Dehydrodolichol diphosphate, human liver homolog + 17.6 Diphosphate in the cytoplasm. Geranylgeranyltransferase (liver), no gene assigned.
- 0.1 Dehydrodolichol diphosphate, human liver homolog + H2O -> 0.1 Dehydrodolichol phosphate, human liver homolog + H+ + Phosphate in the cytoplasm. Dehydrodolichol diphosphate phosphatase (liver), no gene assigned.
- 0.1 Dehydrodolichol phosphate, human liver homolog + H2O -> 0.1 Dehydrodolichol, human liver homolog + Phosphate in the cytoplasm. Dehydrodolichol phosphate phosphatase (liver), no gene assigned.